Relations of Homo sapiens INTU in Comparative Toxicogenomics Database, through Pathway Commons

INTU is affected by (-)-epigallocatechin 3-gallate [PMID 22079256]; 2,3,7,8-tetrachlorodibenzodioxine [PMID 20106945, 21632981, 22574217]; Copper [PMID 20971185]; FR900359 [PMID 37730182]; N(alpha)-methyl-L-tryptophan [PMID 31054353]; aflatoxin B1 [PMID 20106945, 27153756]; aflatoxin M1 [PMID 30928695]; cadmium atom [PMID 35301059]; cyclosporin A [PMID 20106945, 25562108]; doxorubicin [PMID 29803840]; ethyl methanesulfonate [PMID 23649840]; formaldehyde [PMID 23649840]; methyl methanesulfonate [PMID 23649840, 26011545]; nickel atom [PMID 24768652, 25583101]; potassium chromate [PMID 22079256]; quercetin [PMID 21632981]; quinolin-8-ol [PMID 21632981]; rotenone [PMID 29955902]; sodium arsenite [PMID 34032870]; testosterone [PMID 33359661]; valproic acid [PMID 19136453, 21427059, 23179753, 24935251, 25192806, 29154799].